Pathway: Amino sugar and nucleotide sugar metabolism - Homo sapiens (human)
KEGG pathway hsa00520
Organism: Homo sapiens (human) (Eukaryotes > Animals > Mammals > Primates)
Class: Metabolism > Glycan biosynthesis and metabolism

UDP-GlcNAc biosynthesis, eukaryotes, Fru-6P => UDP-GlcNAc (module M00892, complete in this genome):
1. D-Fructose 6-phosphate => D-Glucosamine 6-phosphate. L-Glutamine + D-Fructose 6-phosphate <=> L-Glutamate + D-Glucosamine 6-phosphate (R00768, EC 2.6.1.16). Catalysed by glutamine---fructose-6-phosphate transaminase (isomerizing): GFPT1 (2673), GFPT2 (9945).
2. D-Glucosamine 6-phosphate => N-Acetyl-D-glucosamine 6-phosphate. Acetyl-CoA + D-Glucosamine 6-phosphate <=> CoA + N-Acetyl-D-glucosamine 6-phosphate (R02058, EC 2.3.1.4). Catalysed by glucosamine-phosphate N-acetyltransferase: GNPNAT1 (64841).
3. N-Acetyl-D-glucosamine 6-phosphate <=> N-Acetyl-alpha-D-glucosamine 1-phosphate (R08193, EC 5.4.2.3). Catalysed by phosphoacetylglucosamine mutase: PGM3 (5238).
4. N-Acetyl-alpha-D-glucosamine 1-phosphate => UDP-N-acetyl-alpha-D-glucosamine. UTP + N-Acetyl-alpha-D-glucosamine 1-phosphate <=> Diphosphate + UDP-N-acetyl-alpha-D-glucosamine (R00416, EC 2.7.7.23). Catalysed by UDP-N-acetylglucosamine/UDP-N-acetylgalactosamine diphosphorylase: UAP1 (6675), UAP1L1 (91373).

UDP-Glc biosynthesis, Glc => UDP-Glc (module M00549, complete in this genome):
1. alpha-D-Glucose => alpha-D-Glucose 6-phosphate. ATP + alpha-D-Glucose <=> ADP + alpha-D-Glucose 6-phosphate (R01786, EC 2.7.1.1, 2.7.1.2). Catalysed by hexokinase: HK1 (3098), HK2 (3099), HK3 (3101), HKDC1 (80201); glucokinase: GCK (2645).
2. alpha-D-Glucose 6-phosphate <=> D-Glucose 1-phosphate. D-Glucose 1-phosphate <=> alpha-D-Glucose 6-phosphate (R00959, EC 5.4.2.2). Catalysed by phosphoglucomutase: PGM1 (5236); phosphoglucomutase / phosphopentomutase: PGM2 (55276).
3. D-Glucose 1-phosphate <=> UDP-glucose. UTP + D-Glucose 1-phosphate <=> Diphosphate + UDP-glucose (R00289, EC 2.7.7.9). Catalysed by UTP--glucose-1-phosphate uridylyltransferase: UGP2 (7360).

GDP-Man biosynthesis, Man => GDP-Man (module M01015, complete in this genome):
1. D-Mannose => D-Mannose 6-phosphate. ATP + D-Mannose <=> ADP + D-Mannose 6-phosphate (R01326, EC 2.7.1.1). Catalysed by hexokinase: HK1, HK2, HK3, HKDC1.
2. D-Mannose 6-phosphate <=> D-Mannose 1-phosphate (R01818, EC 5.4.2.8). Catalysed by phosphomannomutase: PMM1 (5372), PMM2 (5373).
3. D-Mannose 1-phosphate <=> GDP-mannose. GTP + D-Mannose 1-phosphate <=> Diphosphate + GDP-mannose (R00885, EC 2.7.7.13). Catalysed by mannose-1-phosphate guanylyltransferase: GMPPB (29925), GMPPA (29926).

UDP-Gal biosynthesis, Gal => UDP-Gal (module M00554, complete in this genome):
1. alpha-D-Galactose => alpha-D-Galactose 1-phosphate. ATP + alpha-D-Galactose <=> ADP + alpha-D-Galactose 1-phosphate (R01092, EC 2.7.1.6). Catalysed by galactokinase: GALK1 (2584), GALK2 (2585).
2. alpha-D-Galactose 1-phosphate <=> UDP-alpha-D-galactose. UDP-glucose + alpha-D-Galactose 1-phosphate <=> D-Glucose 1-phosphate + UDP-alpha-D-galactose (R00955, EC 2.7.7.12). Catalysed by UDPglucose--hexose-1-phosphate uridylyltransferase: GALT (2592).

GDP-L-Fuc biosynthesis, L-Fuc => GDP-L-Fuc (module M01001, complete in this genome):
1. L-Fucose => L-Fucose 1-phosphate. ATP + L-Fucose <=> ADP + L-Fucose 1-phosphate (R03161, EC 2.7.1.52). Catalysed by fucokinase: FCSK (197258).
2. L-Fucose 1-phosphate <=> GDP-L-fucose. GTP + L-Fucose 1-phosphate <=> Diphosphate + GDP-L-fucose (R01951, EC 2.7.7.30). Catalysed by fucose-1-phosphate guanylyltransferase: FPGT (8790).

UDP-Xyl/L-Ara biosynthesis, UDP-Glc => UDP-Xyl => UDP-L-Ala (module M00997, partly present):
1. UDP-glucose => UDP-glucuronate. UDP-glucose + H2O + 2 NAD+ <=> UDP-glucuronate + 2 NADH + 2 H+ (R00286, EC 1.1.1.22). Catalysed by UDPglucose 6-dehydrogenase: UGDH (7358).
2. UDP-glucuronate => UDP-D-xylose. UDP-glucuronate <=> UDP-D-xylose + CO2 (R01384, EC 4.1.1.35). Catalysed by UDP-glucuronate decarboxylase: UXS1 (80146).
3. UDP-D-xylose <=> UDP-L-arabinose. Reaction R01473. No gene is listed for this step.

Further reactions:
- N-Acetyl-alpha-D-galactosamine 1-phosphate <=> UDP-N-acetyl-D-galactosamine. UTP + N-Acetyl-alpha-D-galactosamine 1-phosphate <=> Diphosphate + UDP-N-acetyl-D-galactosamine (R10183, EC 2.7.7.83). Catalysed by UDP-N-acetylglucosamine/UDP-N-acetylgalactosamine diphosphorylase: UAP1, UAP1L1.
- N-Acetyl-D-glucosamine => N-Acetyl-D-glucosamine 6-phosphate. ATP + N-Acetyl-D-glucosamine <=> ADP + N-Acetyl-D-glucosamine 6-phosphate (R01201, EC 2.7.1.59). Catalysed by N-acetylglucosamine kinase: NAGK (55577).
- D-Fructose 6-phosphate <=> D-Mannose 6-phosphate. D-Mannose 6-phosphate <=> D-Fructose 6-phosphate (R00772, EC 5.3.1.8). Catalysed by mannose-6-phosphate isomerase: MPI (4351).
- UDP-glucose <=> UDP-alpha-D-galactose (R00291, EC 5.1.3.2). Catalysed by UDP-glucose 4-epimerase: GALE (2582).
- D-Glucosamine 6-phosphate => D-Fructose 6-phosphate. D-Glucosamine 6-phosphate + H2O <=> D-Fructose 6-phosphate + Ammonia (R00765, EC 3.5.99.6). Catalysed by glucosamine-6-phosphate deaminase: GNPDA1 (10007), GNPDA2 (132789).
- Chitin => N-Acetyl-D-glucosamine. Chitin + H2O <=> N-Acetyl-D-glucosamine + Chitin (R01206, EC 3.2.1.14). Catalysed by chitinase: CHIT1 (1118), CHIA (27159).
- N-Acetyl-D-glucosamine <=> N-Acetyl-D-mannosamine (R01207, EC 5.1.3.8). Catalysed by N-acylglucosamine 2-epimerase: RENBP (5973).
- N-Acetyl-D-mannosamine => N-Acetyl-D-mannosamine 6-phosphate. ATP + N-Acetyl-D-mannosamine <=> ADP + N-Acetyl-D-mannosamine 6-phosphate (R02705, EC 2.7.1.60). Catalysed by bifunctional UDP-N-acetylglucosamine 2-epimerase / N-acetylmannosamine kinase: GNE (10020).
- N-Acetyl-D-glucosamine 6-phosphate => D-Glucosamine 6-phosphate. N-Acetyl-D-glucosamine 6-phosphate + H2O <=> D-Glucosamine 6-phosphate + Acetate (R02059, EC 3.5.1.25). Catalysed by N-acetylglucosamine-6-phosphate deacetylase: AMDHD2 (51005).
- D-Glucosamine => D-Glucosamine 6-phosphate. ATP + D-Glucosamine <=> ADP + D-Glucosamine 6-phosphate (R01961, EC 2.7.1.1). Catalysed by hexokinase: HK1, HK2, HK3, HKDC1.
- Chitin => Chitobiose. Chitin + H2O <=> Chitobiose + Chitin (R02334, EC 3.2.1.14). Catalysed by chitinase: CHIT1, CHIA.
- Chitobiose => N-Acetyl-D-glucosamine. Chitobiose + H2O <=> 2 N-Acetyl-D-glucosamine (R00022, EC 3.2.1.52). Catalysed by hexosaminidase: HEXA (3073), HEXB (3074).
- alpha-D-Glucose 6-phosphate <=> beta-D-Fructose 6-phosphate (R02740, EC 5.3.1.9). Catalysed by glucose-6-phosphate isomerase: GPI (2821).
- alpha-D-Glucose 6-phosphate <=> D-Fructose 6-phosphate (R13199, EC 5.3.1.9). Catalysed by glucose-6-phosphate isomerase: GPI.
- D-Fructose => D-Fructose 6-phosphate. ATP + D-Fructose <=> ADP + D-Fructose 6-phosphate (R00760, EC 2.7.1.1). Catalysed by hexokinase: HK1, HK2, HK3, HKDC1.
- N-Acetyl-D-galactosamine => N-Acetyl-alpha-D-galactosamine 1-phosphate. N-Acetyl-D-galactosamine + ATP <=> N-Acetyl-alpha-D-galactosamine 1-phosphate + ADP (R08967, EC 2.7.1.157). Catalysed by N-acetylgalactosamine kinase: GALK2.

Compounds on the reference map, across all species:
UDP-glucose; D-Glucose; UDP-N-acetyl-alpha-D-glucosamine; UDP-alpha-D-galactose; D-Fructose 6-phosphate; D-Fructose; GDP-mannose; D-Glucose 1-phosphate; N-Acetyl-D-glucosamine; D-Mannose; UDP-glucuronate; D-Xylose; UDP-D-xylose; D-Glucuronate; UDP-N-acetyl-D-galactosamine; D-Arabinose; L-Arabinose; alpha-D-Glucose; D-Mannose 6-phosphate; GDP-L-fucose; D-Glucosamine; D-Galacturonate; D-Glucosamine 6-phosphate; N-Acetyl-D-glucosamine 6-phosphate; GDP-glucose; alpha-D-Galactose 1-phosphate; Chitin; ADP-glucose; CDP-glucose; UDP-D-galacturonate; D-Mannose 1-phosphate; N-Acetyl-D-mannosamine; alpha-D-Glucose 6-phosphate; Pectin; Chitosan; dTDP-glucose; UDP-L-arabinose; GDP-D-mannuronate; alpha-D-Galactose; L-Fucose; UDP-N-acetylmuramate; N-Acetyl-D-galactosamine; UDP-N-acetyl-D-mannosamine; UDP-apiose; Chitobiose; D-Galactosamine; GDP-L-galactose; 1,4-beta-D-Xylan; Arabinan; N-Acetylmuramate; L-Fucose 1-phosphate; UDP-alpha-D-galactofuranose; alpha-D-Xylose 1-phosphate; beta-L-Arabinose 1-phosphate; 1-Phospho-alpha-D-galacturonate; N-Acetyl-D-mannosamine 6-phosphate; N-Acetyl-alpha-D-glucosamine 1-phosphate; UDP-N-acetyl-3-(1-carboxyvinyl)-D-glucosamine; D-Glucuronate 1-phosphate; D-Glucosaminide; alpha-D-Glucosamine 1-phosphate; N-Acetyl-D-galactosamine 6-phosphate; D-Galactosamine 6-phosphate; UDP-6-sulfoquinovose; GDP-L-gulose; alpha-D-Arabinopyranose 1-phosphate; N-Acetylmuramic acid 6-phosphate; GDP-D-arabinopyranose; N-Acetyl-alpha-D-galactosamine 1-phosphate; UDP-L-arabinofuranose; 1,6-Anhydro-N-acetyl-beta-muramate; N-Acetylmuramic acid alpha-1-phosphate; alpha-D-Galactosamine 1-phosphate

Modules complete in this genome:
- UDP-Glc biosynthesis, Glc => UDP-Glc (M00549)
- UDP-Gal biosynthesis, Gal => UDP-Gal (M00554)
- UDP-GlcNAc biosynthesis, eukaryotes, Fru-6P => UDP-GlcNAc (M00892)
- UDP-GlcNAc biosynthesis, GlcNAc => UDP-GlcNAc (M01003)
- GDP-Man biosynthesis, Man => GDP-Man (M01015)
- GDP-L-Fuc biosynthesis, L-Fuc => GDP-L-Fuc (M01001)
- GDP-Man biosynthesis, Fru-6P => GDP-Man (M01000)

Network elements:
- N-Glycan precursor biosynthesis, Glc-6P to Man-P-Dol (N00667): Glc-6P -- GPI >> MPI >> PMM1/2 >> GMPP >> DPM1/2/3 -> Man-P-Dol
- N-Glycan precursor biosynthesis, Glc-6P to UDP-Glu (N00673): Glc-6P -- PGM1/2 >> UGP2 -> UDP-Glc

Related pathways:
- Glycolysis / Gluconeogenesis; Pentose and glucuronate interconversions; Fructose and mannose metabolism; Galactose metabolism; Ascorbate and aldarate metabolism; Starch and sucrose metabolism; N-Glycan biosynthesis; Neomycin, kanamycin and gentamicin biosynthesis; Biosynthesis of various nucleotide sugars

References:
- Wyk P and Reeves P. Identification and sequence of the gene for abequose synthase, which confers antigenic specificity on group B salmonellae: homology with galactose epimerase. J Bacteriol 171:5687-93 (1989) PMID:2793832
- Thorson JS et al. Studies of the biosynthesis of 3,6-dideoxyhexoses: molecular cloning and characterization of the asc (ascarylose) region from Yersinia pseudotuberculosis serogroup VA. J Bacteriol 176:5483-93 (1994) PMID:8071227
- Kessler AC et al. Molecular analysis of the 3,6-dideoxyhexose pathway genes of Yersinia pseudotuberculosis serogroup IIA. J Bacteriol 175:1412-22 (1993) PMID:8444803
- Danese PN et al. Accumulation of the enterobacterial common antigen lipid II biosynthetic intermediate stimulates degP transcription in Escherichia coli. J Bacteriol 180:5875-84 (1998) PMID:9811644
- Skurnik M et al. Characterization of the O-antigen gene clusters of Yersinia pseudotuberculosis and the cryptic O-antigen gene cluster of Yersinia pestis shows that the plague bacillus is most closely related to and has evolved from Y. pseudotuberculosis serotype O:1b. Mol Microbiol 37:316-30 (2000) doi:10.1046/j.1365-2958.2000.01993.x
- Stover CK et al. Complete genome sequence of Pseudomonas aeruginosa PAO1, an opportunistic pathogen. Nature 406:959-64 (2000) doi:10.1038/35023079
- Ringenberg M et al. Redirection of sialic acid metabolism in genetically engineered Escherichia coli. Glycobiology 11:533-9 (2001) doi:10.1093/glycob/11.7.533
- McCoy AJ et al. In vitro and in vivo functional activity of Chlamydia MurA, a UDP-N-acetylglucosamine enolpyruvyl transferase involved in peptidoglycan synthesis and fosfomycin resistance. J Bacteriol 185:1218-28 (2003) doi:10.1128/JB.185.4.1218-1228.2003
- JACOBSON B and DAVIDSON EA. Biosynthesis of uronic acids by skin enzymes. I. Uridine diphosphate-D-glucuronic acid-5-epimerase. J Biol Chem 237:638-42 (1962)
- Seifert GJ. Nucleotide sugar interconversions and cell wall biosynthesis: how to bring the inside to the outside. Curr Opin Plant Biol 7:277-84 (2004) doi:10.1016/j.pbi.2004.03.004
- Uehara T and Park JT. The N-acetyl-D-glucosamine kinase of Escherichia coli and its role in murein recycling. J Bacteriol 186:7273-9 (2004) doi:10.1128/JB.186.21.7273-7279.2004
- Breazeale SD et al. A formyltransferase required for polymyxin resistance in Escherichia coli and the modification of lipid A with 4-Amino-4-deoxy-L-arabinose. Identification and function oF UDP-4-deoxy-4-formamido-L-arabinose. J Biol Chem 280:14154-67 (2005) doi:10.1074/jbc.M414265200
- Williams GJ et al. Structure and function of both domains of ArnA, a dual function decarboxylase and a formyltransferase, involved in 4-amino-4-deoxy-L-arabinose biosynthesis. J Biol Chem 280:23000-8 (2005) doi:10.1074/jbc.M501534200
- Maliekal P et al. Identification of the sequence encoding N-acetylneuraminate-9-phosphate phosphatase. Glycobiology 16:165-72 (2006) doi:10.1093/glycob/cwj050
- Campbell CT and Yarema KJ. Large-scale approaches for glycobiology. Genome Biol 6:236 (2005) doi:10.1186/gb-2005-6-11-236
- Uehara T et al. MurQ Etherase is required by Escherichia coli in order to metabolize anhydro-N-acetylmuramic acid obtained either from the environment or from its own cell wall. J Bacteriol 188:1660-2 (2006) doi:10.1128/JB.188.4.1660-1662.2006
- Lanot A et al. The glucosyltransferase UGT72E2 is responsible for monolignol 4-O-glucoside production in Arabidopsis thaliana. Plant J 48:286-95 (2006) doi:10.1111/j.1365-313X.2006.02872.x
- Muller R et al. Genome-wide analysis of the Arabidopsis leaf transcriptome reveals interaction of phosphate and sugar metabolism. Plant Physiol 143:156-71 (2007) doi:10.1104/pp.106.090167
- Oka T et al. Functional analysis of Arabidopsis thaliana RHM2/MUM4, a multidomain protein involved in UDP-D-glucose to UDP-L-rhamnose conversion. J Biol Chem 282:5389-403 (2007) doi:10.1074/jbc.M610196200
- Greenberg DE et al. Genome sequence analysis of the emerging human pathogenic acetic acid bacterium Granulibacter bethesdensis. J Bacteriol 189:8727-36 (2007) doi:10.1128/JB.00793-07
- Kotake T et al. A bifunctional enzyme with L-fucokinase and GDP-L-fucose pyrophosphorylase activities salvages free L-fucose in Arabidopsis. J Biol Chem 283:8125-35 (2008) doi:10.1074/jbc.M710078200
- Vorholter FJ et al. The genome of Xanthomonas campestris pv. campestris B100 and its use for the reconstruction of metabolic pathways involved in xanthan biosynthesis. J Biotechnol 134:33-45 (2008) doi:10.1016/j.jbiotec.2007.12.013
- Albermann C and Piepersberg W. Expression and identification of the RfbE protein from Vibrio cholerae O1 and its use for the enzymatic synthesis of GDP-D-perosamine. Glycobiology 11:655-61 (2001) doi:10.1093/glycob/11.8.655
